Pathway figure: Primary resistance
Paper: Resistance Mechanisms of Anti-PD1/PDL1 Therapy in Solid Tumors. Qingyang Lei, et al. Front Cell Dev Biol. 2020;8:672. PMC7385189, F2
Automatic matches of the figure's words to Homo sapiens gene names (unchecked): B2M, CTLA4, LAG3, TOX, CXCL9, CXCL10, EGFR, PTEN, CXCL8, MTOR, CTNNB1
Automatic matches of the figure's words to Mus musculus gene names (unchecked): B2m, Ctla4, Lag3, Tox, Cxcl9, Cxcl10, Egfr, ras, Pten, Mtor, Ctnnb1

Caption: Mechanisms of primary resistance. (a) Tumors with high mutation burden are more likely to respond to anti-PD1/PDL1 therapy because there is a greater possibility of generating immunogenic neoantigens which activate CD8+ T cells and induce tumor rejection reactivity. (b) Tumor cells with primary B2M mutation fail to present tumor antigens and elicit antitumor immunity which is required for tumor cell killing. (c) Tumor cells resistant to IFN-γ signaling because of primary JAK1/2 mutation can not induce PDL1 upregulation but inhibit T cell reactivity in PD1/PDL1 independent pathway. The inactivation of IFN-γ signaling also downregulates CXCL9 and CXCL10 expressions which are necessary for T cell trafficking. (d) Alternative immune checkpoints are upregulated in tumor infiltrating T cells, and thus only blocking PD1/PDL1 axis is not enough to rescue the severely exhausted T cells. Upregulation of VEGFR signaling and TOX expression aggravates the activation of inhibitory signaling. (e) TME contains diverse immunosuppressive cells that influence anti-PD1/PDL1 efficacy through inhibiting T cell reactivity. Cytokines derived from tumors recruit more immunosuppressive cells to TME and promote polarization toward pro-tumor phenotype. (f) Oncogene mutation and abnormal activation contribute to inhibition of antitumor immunity, resulting in primary resistance to anti-PD1/PDL1 therapy.
